PMID-17008542-KRC Plek2
Organism: Mus musculus
Type: Gene Ontology causal activity model
Gene products: Plek2

Activities:
1. activity of Plek2 [direct assay: PMID 17008542]
   occurs in: plasma membrane [PMID 17008542]
   part of: positive regulation of plasma membrane bounded cell projection assembly [PMID 17008542]

2. activity of Plek2 [direct assay: PMID 17008542]
   occurs in: plasma membrane [PMID 17008542]
   part of: actin cytoskeleton organization [PMID 17008542]

3. phosphatidylinositol-3,4-bisphosphate binding, enabled by Plek2 [direct assay: PMID 17008542]

4. phosphatidylinositol-3,5-bisphosphate binding, enabled by Plek2 [direct assay: PMID 17008542]

5. phosphatidylinositol-3-phosphate binding, enabled by Plek2 [direct assay: PMID 17008542]